The beta-Coronavirus Non-Structural NS3a protein (NS3a) Family (TC 9.B.377)

Transporter Classification Database family. Class 9: Incompletely Characterized Transport Systems; subclass 9.B: Putative transport proteins. 3 transport systems.

9.B.377.1.1  The non-strutural protein, NS3a protein of 103 aas and 1 N-terminal TMS.
Example: NS3a of Betacoronavirus England 1
Protein: YP_007188580.1 - NS3A protein - Betacoronavirus England 1 - 1 TMS

9.B.377.1.2  NS3a protein of 105 aas and one N-terminal TMS
Example: NS3a of Hedgehog coronavirus 1
Protein: QCC20714.1 - ORF 3a - Hedgehog coronavirus 1 - 1 TMS

9.B.377.1.3  ORF3 protein, partial, of 38 aas and 1 TMS.
Example: ORF3 of Bat coronavirus BtCoV/8-724/Pip_pyg/ROU/2009
Protein: AGC94912.1 - ORF3, partial - Bat coronavirus BtCoV/8-724/Pip_pyg/ROU/2009 - 1 TMS